MNXR105780: Y+LAT2 Utilized transport

Reaction: L-asparagine (MNXM1107821) [side 1] + L-valine (MNXM199) [side 2] + Na(+) (MNXM27) [side 2] = L-asparagine (MNXM1107821) [side 2] + L-valine (MNXM199) [side 1] + Na(+) (MNXM27) [side 1]
Mass and charge balanced. Transport between compartments.
Compounds:
- L-asparagine (MNXM1107821; chebi:58048), C4H8N2O3, charge 0, SMILES NC(=O)C[C@H]([NH3+])C(=O)[O-]
- L-valine (MNXM199; chebi:57762), C5H11NO2, charge 0, SMILES CC(C)[C@H]([NH3+])C(=O)[O-]
- Na(+) (MNXM27; chebi:29101), Na, charge 1, SMILES [Na+]

The same reaction in each source database:
- BiGG r1863 (Y+LAT2 Utilized transport): Sodium [cytosol] + L-Valine [cytosol] + L-Asparagine [extracellular] = L-Asparagine [cytosol] + Sodium [extracellular] + L-Valine [extracellular]
- VMH r1863: Sodium [extracellular] + L-asparagine [cytosol] + L-valine [extracellular] => Sodium [cytosol] + L-asparagine [extracellular] + L-valine [cytosol]
